MNXR179668: R_Bc21

Reaction: L-Histidine_biomass + a tRNAHis = L-Histidyl-tRNA(His)
Not balanced or not checked.

The same reaction in each source database:
- ModelSEED rxn31128 (R_Bc21): L-Histidyl-tRNA(His) = tRNA(His) + L-Histidine_biomass
